# Transferred to 3.4.24.32
EC 3.4.99.13
Class: Hydrolases > Acting on peptide bonds (peptidases) > Endopeptidases of unknown catalytic mechanism (sub-subclass is currently empty)

## Comment
  Transferred entry: beta-lytic proteinase (Mycobacterium sorangium). Now EC 3.4.24.32, beta-lytic metalloendopeptidase

## History
  EC 3.4.99.13 created 1972, deleted 1978 [transferred to EC 3.4.24.4, deleted 1992]
